CSR1 (SGD:S000004372)
GO-CAM causal activity model. Organism: Saccharomyces cerevisiae S288C.

Annotated activities:
- CSR1 acts in Golgi to plasma membrane protein transport [genetic interaction: PMID 10848624]
- CSR1 acts in positive regulation of phosphatidylcholine biosynthetic process [genetic interaction: PMID 12869188]
- CSR1 acts in phospholipid transport [direct assay: PMID 10848624]
- CSR1 acts in phosphatidylinositol metabolic process [genetic interaction: PMID 16262726]
- CSR1 acts in negative regulation of fatty acid biosynthetic process [mutant phenotype: PMID 17803462]
- CSR1 acts in Golgi to plasma membrane transport [genetic interaction: PMID 16126894]
- CSR1 acts in negative regulation of phosphatidylglycerol biosynthetic process [genetic interaction: PMID 12869188]
- CSR1 has phosphatidylinositol transfer activity [direct assay: PMID 10848624]
Other statements:
- CSR1 (located in cytosol) [direct assay: PMID 12869188]
- CSR1 (located in endosome) [direct assay: PMID 10848624]
- CSR1 (located in lipid droplet) [direct assay: PMID 17803462]
- CSR1 (located in mitochondrion) [high throughput direct assay: PMID 16823961]
- CSR1 (located in prospore membrane) [high throughput direct assay: PMID 24390141]